# paired box protein 4
KEGG ortholog K08032
Symbol: PAX4

[Pathways]
Maturity onset diabetes of the young (map04950)

[Diseases]
Type 2 diabetes mellitus (H00409)
Maturity onset diabetes of the young (MODY) (H00410)
Ketosis-prone diabetes mellitus (H01224)

[Functional classification]
KEGG Orthology (KO) > Brite Hierarchies > Protein families: genetic information processing > Transcription factors
Transcription factors > Eukaryotic type > Helix-turn-helix > Homeo domain Paired-related

[Genes in model organisms]
Homo sapiens (human): PAX4
Mus musculus (house mouse): Pax4
Rattus norvegicus (rat): Pax4

[References]
Bonthron DT et al. Organisation of the human PAX4 gene and its exclusion as a candidate for the Wolcott-Rallison syndrome. J Med Genet 35:288-92 (1998) PMID:9598721
